Reaction: Thymine + FMN-N5-peroxide <=> Methylureidoacrylate + FMN-N5-oxide
KEGG reaction R12547

[Equation]
Thymine + FMN-N5-peroxide <=> Methylureidoacrylate + FMN-N5-oxide

[Compounds]
- Thymine (C00178, C5H6N2O2)
- Methylureidoacrylate (C20256, C5H8N2O3)
- FMN-N5-oxide (C22238, C17H21N4O10P)
- FMN-N5-peroxide (C22379, C17H23N4O11P)

[Substrate-product pairs]
- Thymine / Methylureidoacrylate (RC03558)

[Enzymes]
- pyrimidine oxygenase (EC 1.14.99.46)

[Comment]
- the second step of three-step reaction (see R12546, R12756+R12547+R12539)
